Reaction: 2 H(+) + NADPH + phenylglyoxylate = NADP(+) + phenylglyoxal + H2O
Mass and charge balanced.

The same reaction in each source database:
- SABIO-RK: H2O + NADP+ + Phenylglyoxal = H+ + NADPH + alpha-Oxo-benzeneacetic acid

Names: 2-oxoaldehyde dehydrogenase (NADP(+))
EC numbers: 1.2.1.49 (2-oxoaldehyde dehydrogenase (NADP(+)))
Source identifiers: SABIO-RK 10040
MetaNetX MNXR129384
